EC 4.1.1.42: carnitine decarboxylase (BRENDA)
Reaction: carnitine = 2-Methylcholine + CO2
Class: Lyases > Carbon-carbon lyases > Carboxy-lyases

Protein:
- Phormia regina, Rattus norvegicus [Habibulla 1972, Habibulla 1969, Khairallah 1967]

Substrates and products:
- Carnitine -> 2-Methylcholine + CO2; Phormia regina, Rattus norvegicus [Habibulla 1972, Habibulla 1969]
- Carnitine -> 2-Methylcholine + CO2 (ir); Rattus norvegicus [Khairallah 1967]

Cofactors:
- ATP (required); Rattus norvegicus [Khairallah 1967]

Metals and ions:
- Mg2+ (required); Rattus norvegicus [Khairallah 1967]

Activators (+):
- pyridoxal phosphate (enhances activity); Phormia regina [Habibulla 1969]

KM:
- 0.24 mM for DL-carnitine; Rattus norvegicus [Khairallah 1967]

Localisation:
- mitochondrion; Rattus norvegicus [Habibulla 1969]

Source tissue:
- not present in fat body; Phormia regina [Habibulla 1969]
- adrenal gland; Rattus norvegicus [Habibulla 1969, Khairallah 1967]
- gut; Rattus norvegicus [Habibulla 1969]
- heart; Rattus norvegicus [Habibulla 1969]
- kidney; Rattus norvegicus [Habibulla 1969, Khairallah 1967]
- larva; Phormia regina [Habibulla 1972, Habibulla 1969]
- liver; Rattus norvegicus [Habibulla 1969, Khairallah 1967]
- muscle; Rattus norvegicus [Habibulla 1969, Khairallah 1967]

pH optimum:
- 7.4; Rattus norvegicus, Phormia regina [Habibulla 1969, Khairallah 1967]

pH range:
- 6-9 (pH 6: about 70% of maximal activity, pH 9.0: about 80% of maximal activity); Phormia regina [Habibulla 1969]

Temperature optimum:
- 30 °C; Phormia regina [Habibulla 1969]
- 37 °C; Rattus norvegicus [Habibulla 1969]

References:
[Habibulla 1972] Habibulla, M.; Newburgh, R.W. Carnitine decarboxylase of Phormia regina (1972), J. Insect Physiol., 18, 1929-1933.
[Habibulla 1969] Habibulla, M.; Newburgh, R.W. Carnitine decarboxylase and phosphokinase in Phormia regina (1969), J. Insect Physiol., 15, 2245-2253.
[Khairallah 1967] Khairallah, E.A.; Wolf, G. Carnitine decarboxylase. The conversion of carnitine to beta-methylcholine (1967), J. Biol. Chem., 242, 32-39.